Organism: Burkholderia multivorans (strain ATCC 17616 / 249)

Member: Cyclic pyranopterin monophosphate synthase, gene moaC (Bmul_0660), UniProt A9AFU0, EC 4.6.1.17
  (8S)-3',8-cyclo-7,8-dihydroguanosine 5'-triphosphate = cyclic pyranopterin phosphate + diphosphate [RHEA:49580]
  Function: Catalyzes the conversion of (8S)-3',8-cyclo-7,8-dihydroguanosine 5'-triphosphate to cyclic pyranopterin monophosphate (cPMP).
  Evidence for the pathway: by sequence model

Pathway: molybdopterin biosynthesis (cofactor biosynthesis) in Burkholderia multivorans (strain ATCC 17616 / 249).
